Compound: Benzyl-desulfoglucosinolate
KEGG compound C01069
Also called: Desulfoglucotropeolin

Properties
- Formula: C14H19NO6S
- Exact mass: 329.0933
- Mol weight: 329.37

Reactions
- UDP-glucose + Phenylacetothiohydroximate <=> UDP + Desulfoglucotropeolin (R03213, EC 2.4.1.195)
- 3'-Phosphoadenylyl sulfate + Desulfoglucotropeolin <=> Adenosine 3',5'-bisphosphate + Glucotropaeolin (R03214, EC 2.8.2.24)

Pathways
- Glucosinolate biosynthesis (map00966)
- Biosynthesis of secondary metabolites (map01110)
- 2-Oxocarboxylic acid metabolism (map01210)

Classification
- Glycosides > S-glycosides

Cross-references
- PubChem: 4308
- ChEBI: 136422 15911
- NIKKAJI: J2.731.144J
